# LldR regulon

Organism: Corynebacterium diphtheriae NCTC 13129
Source: RegPrecise 3
Regulator type: Transcription factor
Regulation mode: repressor
Size: 5 genes in 3 operons
Method: comparative genomics reconstruction; positions are relative to the first gene's start codon

Regulated operons:
- lldE-lldF-lldG. Site: TTTGGGTGGACCACA at -332 (score 3.9). Genes: lldE (DIP1032): Predicted L-lactate dehydrogenase, Fe-S oxidoreductase subunit YkgE; lldF (DIP1031): Predicted L-lactate dehydrogenase, Iron-sulfur cluster-binding subunit YkgF; lldG (DIP1030): Predicted L-lactate dehydrogenase, hypothetical protein subunit YkgG.
- lldP. Site: TGTGGTCCACCCAAA at -120 (score 5). Genes: lldP (DIP1033): L-lactate permease.
- lldP. Sites: TGTGGTCTTACCACT at -122 (score 5.4); TGTGGTCAGACCAAC at -108 (score 5.1). Genes: lldP (DIP0012): L-lactate permease.

Biological process: Lactate utilization
Effector: L-lactate
Regulator family: GntR/Others
Regulator locus tag: DIP0011
Regulog: LldR - Corynebacteriaceae
